Snw1 (MGI:MGI:1913604)
Organism: Mus musculus
Type: Gene Ontology causal activity model

Annotated activities:
- Snw1 acts causally upstream of or within skeletal muscle cell differentiation [mutant phenotype: PMID 22147266]
- Snw1 acts causally upstream of or within positive regulation of transcription by RNA polymerase II [sequence orthology: GO_REF:0000008]
- Snw1 acts causally upstream of or within negative regulation of DNA-templated transcription [sequence orthology: PMID 15878163]
- Snw1 has nuclear vitamin D receptor binding [sequence orthology: GO_REF:0000008]
- Snw1 has protein binding; input Daxx [physical interaction: PMID 15878163]
- Snw1 has transcription coactivator activity [sequence orthology: GO_REF:0000008]
Other statements:
- Snw1 (located in nucleus) [sequence orthology: GO_REF:0000008]